MNXR206588: reaction in the MetaNetX namespace

Reaction: alpha-tocotrienol + monodehydro-L-ascorbate radical = alpha-tocotrienoxyl radical + L-ascorbate
Mass and charge balanced.
Compounds:
- alpha-tocotrienol (MNXM10684; chebi:33270), C29H44O2, charge 0, SMILES CC(C)=CCC/C(C)=C/CC/C(C)=C/CC[C@]1(C)CCC2=C(C)C(O)=C(C)C(C)=C2O1
- monodehydro-L-ascorbate radical (MNXM1106976; chebi:59513), C6H6O6, charge -1, SMILES [O]C1=C([O-])C(=O)O[C@@H]1[C@@H](O)CO
- alpha-tocotrienoxyl radical (MNXM1372796; vmhM:CE7122), C29H43O2, charge 0, SMILES CC(C)=CCCC(C)=CCCC(C)=CCCC1(C)CCC2=C(C)C(=O)C(C)=C(C)[C]2O1
- L-ascorbate (MNXM727871; chebi:38290), C6H7O6, charge -1, SMILES O=C1O[C@H]([C@@H](O)CO)C([O-])=C1O

The same reaction in each source database:
- VMH RE2897C: L-ascorbate + alpha-tocotrienoxyl radical => alpha-tocotrienol + monodehydroascorbate(1-)
